Organism: Homo sapiens
Source: HGNC, mainclass

Members (304):
- AMFR, ANAPC11, ANKIB1, ARIH1, ARIH2, ARK2C, BARD1, BFAR, BIRC2, BIRC3, BIRC7, BIRC8, BMI1, BRAP, BRCA1, CBL, CBLB, CBLC, CBLL1, CBLL2, CCNB1IP1, CGRRF1, CHFR, CNOT4, COP1, CUL9, DCST1, DTX1, DTX2, DTX3, DTX3L, DTX4, DZIP3, HDAC6, HLTF, LNX1, LNX2, LONRF1, LONRF2, LONRF3, LRSAM1, LTN1, MAP3K1, MARCHF1, MARCHF10, MARCHF11, MARCHF2, MARCHF3, MARCHF4, MARCHF5
- MARCHF6, MARCHF7, MARCHF8, MARCHF9, MDM2, MDM4, MEX3A, MEX3B, MEX3C, MEX3D, MGRN1, MIB1, MIB2, MID1, MID2, MKRN1, MKRN2, MKRN3, MKRN4P, MKRN9P, MNAT1, MSL2, MUL1, MYCBP2, MYLIP, NEURL1, NEURL1B, NEURL3, NFX1, NFXL1, NHLRC1, NSMCE1, OBI1, PCGF1, PCGF2, PCGF3, PCGF5, PCGF6, PDZRN3, PDZRN4, PEX10, PEX2, PHRF1, PJA1, PJA2, PML, PRKN, RAD18, RAG1, RAPSN
- RBBP6, RBCK1, RBX1, RC3H1, RC3H2, RCHY1, RFFL, RFPL1, RFPL2, RFPL3, RFPL4A, RFPL4AL1, RFPL4B, RFWD3, RING1, RLIM, RNF10, RNF103, RNF11, RNF111, RNF112, RNF113A, RNF113B, RNF114, RNF115, RNF121, RNF122, RNF123, RNF125, RNF126, RNF128, RNF13, RNF130, RNF133, RNF135, RNF138, RNF139, RNF14, RNF141, RNF144A, RNF144B, RNF145, RNF146, RNF148, RNF149, RNF150, RNF151, RNF152, RNF157, RNF166
- RNF167, RNF168, RNF169, RNF17, RNF170, RNF175, RNF180, RNF181, RNF182, RNF183, RNF185, RNF186, RNF187, RNF19A, RNF19B, RNF2, RNF20, RNF207, RNF208, RNF212, RNF212B, RNF213, RNF214, RNF215, RNF216, RNF217, RNF220, RNF222, RNF223, RNF224, RNF225, RNF227, RNF228, RNF24, RNF25, RNF26, RNF31, RNF32, RNF34, RNF38, RNF39, RNF4, RNF40, RNF41, RNF43, RNF44, RNF5, RNF6, RNF7, RNF8
- RNFT1, RNFT2, RSPRY1, SCAF11, SH3RF1, SH3RF2, SH3RF3, SHPRH, SIAH1, SIAH2, SYVN1, TOPORS, TRAF2, TRAF3, TRAF4, TRAF5, TRAF6, TRAF7, TRAIP, TRIM10, TRIM11, TRIM13, TRIM15, TRIM17, TRIM2, TRIM21, TRIM22, TRIM23, TRIM24, TRIM25, TRIM26, TRIM27, TRIM28, TRIM3, TRIM31, TRIM32, TRIM33, TRIM34, TRIM35, TRIM36, TRIM37, TRIM38, TRIM39, TRIM4, TRIM40, TRIM41, TRIM42, TRIM43, TRIM43B, TRIM45
- TRIM46, TRIM47, TRIM48, TRIM49, TRIM49B, TRIM49C, TRIM49D2, TRIM5, TRIM50, TRIM51, TRIM52, TRIM54, TRIM55, TRIM56, TRIM58, TRIM59, TRIM6, TRIM60, TRIM61, TRIM62, TRIM63, TRIM64, TRIM64B, TRIM64C, TRIM65, TRIM67, TRIM68, TRIM69, TRIM7, TRIM71, TRIM72, TRIM73, TRIM74, TRIM75, TRIM77, TRIM8, TRIM9, TRIML1, TTC3, UBOX5, UHRF1, UHRF2, UNKL, VPS11, VPS41, VPS8, XIAP, ZFTRAF1, ZNF598, ZNRF1
- ZNRF2, ZNRF3, ZNRF4, ZSWIM2

Category: Ring finger proteins